EC 6.3.5.5: carbamoyl-phosphate synthase (glutamine-hydrolysing) (BRENDA) (part 2 of 6)
Reaction: 2 ATP + L-glutamine + hydrogencarbonate + H2O = 2 ADP + phosphate + L-glutamate + Carbamoyl phosphate

Stapleton, M.A.; Javid-Majd, F.; Harmon, M.F.; Hanks, B.A.; Grahmann, J.L.; Mullins, L.S.; Raushel, F.M. Role of conserved residues within the carboxy phosphate domain of carbamoyl phosphate synthetase (1996), Biochemistry, 35, 14352-14361.
Organisms: Escherichia coli
Protein: wild type and mutant enzymes
Substrates and products: 2 ATP + L-Gln + HCO3- -> 2 ADP + phosphate + L-Glu + carbamoyl phosphate
KM: effect of Orn or UMP on Km-values of mutant and wild type enzyme; kinetic constants of mutant and wild type enzymes
Variants: D207A (mutations of the residues E215A, N283A, E299Q, N301D, and R303Q result in proteins which are unable to synthesize carbamoyl phosphate at a significant rate. The binding of bicarbonate is most affected by the mutagenesis of residues E215A, E299Q, N301D, and R303Q. The Km for ATP is most affected in the mutant enzymes R129A, R169A, Q285A, and N301D. No significant changes in the catalytic constants are observed in the mutants R82A and D207A. All of the mutations, with the exception of the N301D mutant, primarily effect the enzyme by altering the step for the phosphorylation of bicarbonate. Mutation N301D also disrupts the catalytic step involved in the phosphorylation of carbamate); E215A (mutations of the residues E215A, N283A, E299Q, N301D, and R303Q result in proteins which are unable to synthesize carbamoyl phosphate at a significant rate. The binding of bicarbonate is most affected by the mutagenesis of residues E215A, E299Q, N301D, and R303Q. The Km for ATP is most affected in the mutant enzymes R129A, R169A, Q285A, and N301D. No significant changes in the catalytic constants are observed in the mutants R82A and D207A. All of the mutations, with the exception of the N301D mutant, primarily effect the enzyme by altering the step for the phosphorylation of bicarbonate. Mutation N301D also disrupts the catalytic step involved in the phosphorylation of carbamate); E299Q (mutations of the residues E215A, N283A, E299Q, N301D, and R303Q result in proteins which are unable to synthesize carbamoyl phosphate at a significant rate. The binding of bicarbonate is most affected by the mutagenesis of residues E215A, E299Q, N301D, and R303Q. The Km for ATP is most affected in the mutant enzymes R129A, R169A, Q285A, and N301D. No significant changes in the catalytic constants are observed in the mutants R82A and D207A. All of the mutations, with the exception of the N301D mutant, primarily effect the enzyme by altering the step for the phosphorylation of bicarbonate. Mutation N301D also disrupts the catalytic step involved in the phosphorylation of carbamate); N283A (mutations of the residues E215A, N283A, E299Q, N301D, and R303Q result in proteins which are unable to synthesize carbamoyl phosphate at a significant rate. The binding of bicarbonate is most affected by the mutagenesis of residues E215A, E299Q, N301D, and R303Q. The Km for ATP is most affected in the mutant enzymes R129A, R169A, Q285A, and N301D. No significant changes in the catalytic constants are observed in the mutants R82A and D207A. All of the mutations, with the exception of the N301D mutant, primarily effect the enzyme by altering the step for the phosphorylation of bicarbonate. Mutation N301D also disrupts the catalytic step involved in the phosphorylation of carbamate); N301D (mutations of the residues E215A, N283A, E299Q, N301D, and R303Q result in proteins which are unable to synthesize carbamoyl phosphate at a significant rate. The binding of bicarbonate is most affected by the mutagenesis of residues E215A, E299Q, N301D, and R303Q. The Km for ATP is most affected in the mutant enzymes R129A, R169A, Q285A, and N301D. No significant changes in the catalytic constants are observed in the mutants R82A and D207A. All of the mutations, with the exception of the N301D mutant, primarily effect the enzyme by altering the step for the phosphorylation of bicarbonate. Mutation N301D also disrupts the catalytic step involved in the phosphorylation of carbamate); Q285A (mutations of the residues E215A, N283A, E299Q, N301D, and R303Q result in proteins which are unable to synthesize carbamoyl phosphate at a significant rate. The binding of bicarbonate is most affected by the mutagenesis of residues E215A, E299Q, N301D, and R303Q. The Km for ATP is most affected in the mutant enzymes R129A, R169A, Q285A, and N301D. No significant changes in the catalytic constants are observed in the mutants R82A and D207A. All of the mutations, with the exception of the N301D mutant, primarily effect the enzyme by altering the step for the phosphorylation of bicarbonate. Mutation N301D also disrupts the catalytic step involved in the phosphorylation of carbamate)
Variants: R129A (mutations of the residues E215A, N283A, E299Q, N301D, and R303Q result in proteins which are unable to synthesize carbamoyl phosphate at a significant rate. The binding of bicarbonate is most affected by the mutagenesis of residues E215A, E299Q, N301D, and R303Q. The Km for ATP is most affected in the mutant enzymes R129A, R169A, Q285A, and N301D. No significant changes in the catalytic constants are observed in the mutants R82A and D207A. All of the mutations, with the exception of the N301D mutant, primarily effect the enzyme by altering the step for the phosphorylation of bicarbonate. Mutation N301D also disrupts the catalytic step involved in the phosphorylation of carbamate); R169A (mutations of the residues E215A, N283A, E299Q, N301D, and R303Q result in proteins which are unable to synthesize carbamoyl phosphate at a significant rate. The binding of bicarbonate is most affected by the mutagenesis of residues E215A, E299Q, N301D, and R303Q. The Km for ATP is most affected in the mutant enzymes R129A, R169A, Q285A, and N301D. No significant changes in the catalytic constants are observed in the mutants R82A and D207A. All of the mutations, with the exception of the N301D mutant, primarily effect the enzyme by altering the step for the phosphorylation of bicarbonate. Mutation N301D also disrupts the catalytic step involved in the phosphorylation of carbamate); R303Q (mutations of the residues E215A, N283A, E299Q, N301D, and R303Q result in proteins which are unable to synthesize carbamoyl phosphate at a significant rate. The binding of bicarbonate is most affected by the mutagenesis of residues E215A, E299Q, N301D, and R303Q. The Km for ATP is most affected in the mutant enzymes R129A, R169A, Q285A, and N301D. No significant changes in the catalytic constants are observed in the mutants R82A and D207A. All of the mutations, with the exception of the N301D mutant, primarily effect the enzyme by altering the step for the phosphorylation of bicarbonate. Mutation N301D also disrupts the catalytic step involved in the phosphorylation of carbamate); R82A (mutations of the residues E215A, N283A, E299Q, N301D, and R303Q result in proteins which are unable to synthesize carbamoyl phosphate at a significant rate. The binding of bicarbonate is most affected by the mutagenesis of residues E215A, E299Q, N301D, and R303Q. The Km for ATP is most affected in the mutant enzymes R129A, R169A, Q285A, and N301D. No significant changes in the catalytic constants are observed in the mutants R82A and D207A. All of the mutations, with the exception of the N301D mutant, primarily effect the enzyme by altering the step for the phosphorylation of bicarbonate. Mutation N301D also disrupts the catalytic step involved in the phosphorylation of carbamate)

Czerwinski, R.M.; Mareya, S.M.; Raushel, F.M. Regulatory changes in the control of carbamoyl phosphate synthetase induced by truncation and mutagenesis of the allosteric binding domain (1995), Biochemistry, 34, 13920-13927.
Organisms: Escherichia coli
Protein: wild type and mutant enzymes
Substrates and products: 2 ATP + L-Gln + HCO3- -> 2 ADP + phosphate + L-Glu + carbamoyl phosphate
KM: kinetic constants of mutant and wild type enzymes
Variants: DELTA119 (truncation mutant DELTA14, with a removal of 14 amino acids at the carboxy terminus of the large subunit shows a 40fold decrease in Gln-dependent ATPase activity. Similar losses in activity are observed for the DELTA50, DELTA65, DELTA91, and DELTA119 mutant proteins. However formation of carbamoyl phosphate is detected even after the deletion of 119 amino acids from the carboxy-terminal end of the large subunit. No allosteric effects are observed in the presence of Orn even after the removal of the last 119 amino acids from the large subunit of CPS. Mutant enzymes G921V and G921I are unstable and are defective for the synthesis of carbamoyl phosphate. The T977A mutant is not regulated by UMP, but the full allosteric effect is observed with Orn. The R1030A and R1031A mutants enzymes exhibit wild type properties, mutant G921A shows no alteration in any of the allosteric properties. Mutant N1015A cannot be purified); DELTA14 (truncation mutant DELTA14, with a removal of 14 amino acids at the carboxy terminus of the large subunit shows a 40fold decrease in Gln-dependent ATPase activity. Similar losses in activity are observed for the DELTA50, DELTA65, DELTA91, and DELTA119 mutant proteins. However formation of carbamoyl phosphate is detected even after the deletion of 119 amino acids from the carboxy-terminal end of the large subunit. No allosteric effects are observed in the presence of Orn even after the removal of the last 119 amino acids from the large subunit of CPS. Mutant enzymes G921V and G921I are unstable and are defective for the synthesis of carbamoyl phosphate. The T977A mutant is not regulated by UMP, but the full allosteric effect is observed with Orn. The R1030A and R1031A mutants enzymes exhibit wild type properties, mutant G921A shows no alteration in any of the allosteric properties. Mutant N1015A cannot be purified); DELTA50 (truncation mutant DELTA14, with a removal of 14 amino acids at the carboxy terminus of the large subunit shows a 40fold decrease in Gln-dependent ATPase activity. Similar losses in activity are observed for the DELTA50, DELTA65, DELTA91, and DELTA119 mutant proteins. However formation of carbamoyl phosphate is detected even after the deletion of 119 amino acids from the carboxy-terminal end of the large subunit. No allosteric effects are observed in the presence of Orn even after the removal of the last 119 amino acids from the large subunit of CPS. Mutant enzymes G921V and G921I are unstable and are defective for the synthesis of carbamoyl phosphate. The T977A mutant is not regulated by UMP, but the full allosteric effect is observed with Orn. The R1030A and R1031A mutants enzymes exhibit wild type properties, mutant G921A shows no alteration in any of the allosteric properties. Mutant N1015A cannot be purified); DELTA65 (truncation mutant DELTA14, with a removal of 14 amino acids at the carboxy terminus of the large subunit shows a 40fold decrease in Gln-dependent ATPase activity. Similar losses in activity are observed for the DELTA50, DELTA65, DELTA91, and DELTA119 mutant proteins. However formation of carbamoyl phosphate is detected even after the deletion of 119 amino acids from the carboxy-terminal end of the large subunit. No allosteric effects are observed in the presence of Orn even after the removal of the last 119 amino acids from the large subunit of CPS. Mutant enzymes G921V and G921I are unstable and are defective for the synthesis of carbamoyl phosphate. The T977A mutant is not regulated by UMP, but the full allosteric effect is observed with Orn. The R1030A and R1031A mutants enzymes exhibit wild type properties, mutant G921A shows no alteration in any of the allosteric properties. Mutant N1015A cannot be purified); DELTA91 (truncation mutant DELTA14, with a removal of 14 amino acids at the carboxy terminus of the large subunit shows a 40fold decrease in Gln-dependent ATPase activity. Similar losses in activity are observed for the DELTA50, DELTA65, DELTA91, and DELTA119 mutant proteins. However formation of carbamoyl phosphate is detected even after the deletion of 119 amino acids from the carboxy-terminal end of the large subunit. No allosteric effects are observed in the presence of Orn even after the removal of the last 119 amino acids from the large subunit of CPS. Mutant enzymes G921V and G921I are unstable and are defective for the synthesis of carbamoyl phosphate. The T977A mutant is not regulated by UMP, but the full allosteric effect is observed with Orn. The R1030A and R1031A mutants enzymes exhibit wild type properties, mutant G921A shows no alteration in any of the allosteric properties. Mutant N1015A cannot be purified)
Variants: G921A (truncation mutant DELTA14, with a removal of 14 amino acids at the carboxy terminus of the large subunit shows a 40fold decrease in Gln-dependent ATPase activity. Similar losses in activity are observed for the DELTA50, DELTA65, DELTA91, and DELTA119 mutant proteins. However formation of carbamoyl phosphate is detected even after the deletion of 119 amino acids from the carboxy-terminal end of the large subunit. No allosteric effects are observed in the presence of Orn even after the removal of the last 119 amino acids from the large subunit of CPS. Mutant enzymes G921V and G921I are unstable and are defective for the synthesis of carbamoyl phosphate. The T977A mutant is not regulated by UMP, but the full allosteric effect is observed with Orn. The R1030A and R1031A mutants enzymes exhibit wild type properties, mutant G921A shows no alteration in any of the allosteric properties. Mutant N1015A cannot be purified); G921I (truncation mutant DELTA14, with a removal of 14 amino acids at the carboxy terminus of the large subunit shows a 40fold decrease in Gln-dependent ATPase activity. Similar losses in activity are observed for the DELTA50, DELTA65, DELTA91, and DELTA119 mutant proteins. However formation of carbamoyl phosphate is detected even after the deletion of 119 amino acids from the carboxy-terminal end of the large subunit. No allosteric effects are observed in the presence of Orn even after the removal of the last 119 amino acids from the large subunit of CPS. Mutant enzymes G921V and G921I are unstable and are defective for the synthesis of carbamoyl phosphate. The T977A mutant is not regulated by UMP, but the full allosteric effect is observed with Orn. The R1030A and R1031A mutants enzymes exhibit wild type properties, mutant G921A shows no alteration in any of the allosteric properties. Mutant N1015A cannot be purified); G921V (truncation mutant DELTA14, with a removal of 14 amino acids at the carboxy terminus of the large subunit shows a 40fold decrease in Gln-dependent ATPase activity. Similar losses in activity are observed for the DELTA50, DELTA65, DELTA91, and DELTA119 mutant proteins. However formation of carbamoyl phosphate is detected even after the deletion of 119 amino acids from the carboxy-terminal end of the large subunit. No allosteric effects are observed in the presence of Orn even after the removal of the last 119 amino acids from the large subunit of CPS. Mutant enzymes G921V and G921I are unstable and are defective for the synthesis of carbamoyl phosphate. The T977A mutant is not regulated by UMP, but the full allosteric effect is observed with Orn. The R1030A and R1031A mutants enzymes exhibit wild type properties, mutant G921A shows no alteration in any of the allosteric properties. Mutant N1015A cannot be purified); N1015A (truncation mutant DELTA14, with a removal of 14 amino acids at the carboxy terminus of the large subunit shows a 40fold decrease in Gln-dependent ATPase activity. Similar losses in activity are observed for the DELTA50, DELTA65, DELTA91, and DELTA119 mutant proteins. However formation of carbamoyl phosphate is detected even after the deletion of 119 amino acids from the carboxy-terminal end of the large subunit. No allosteric effects are observed in the presence of Orn even after the removal of the last 119 amino acids from the large subunit of CPS. Mutant enzymes G921V and G921I are unstable and are defective for the synthesis of carbamoyl phosphate. The T977A mutant is not regulated by UMP, but the full allosteric effect is observed with Orn. The R1030A and R1031A mutants enzymes exhibit wild type properties, mutant G921A shows no alteration in any of the allosteric properties. Mutant N1015A cannot be purified); R1030A (truncation mutant DELTA14, with a removal of 14 amino acids at the carboxy terminus of the large subunit shows a 40fold decrease in Gln-dependent ATPase activity. Similar losses in activity are observed for the DELTA50, DELTA65, DELTA91, and DELTA119 mutant proteins. However formation of carbamoyl phosphate is detected even after the deletion of 119 amino acids from the carboxy-terminal end of the large subunit. No allosteric effects are observed in the presence of Orn even after the removal of the last 119 amino acids from the large subunit of CPS. Mutant enzymes G921V and G921I are unstable and are defective for the synthesis of carbamoyl phosphate. The T977A mutant is not regulated by UMP, but the full allosteric effect is observed with Orn. The R1030A and R1031A mutants enzymes exhibit wild type properties, mutant G921A shows no alteration in any of the allosteric properties. Mutant N1015A cannot be purified)
Variants: R1031A (truncation mutant DELTA14, with a removal of 14 amino acids at the carboxy terminus of the large subunit shows a 40fold decrease in Gln-dependent ATPase activity. Similar losses in activity are observed for the DELTA50, DELTA65, DELTA91, and DELTA119 mutant proteins. However formation of carbamoyl phosphate is detected even after the deletion of 119 amino acids from the carboxy-terminal end of the large subunit. No allosteric effects are observed in the presence of Orn even after the removal of the last 119 amino acids from the large subunit of CPS. Mutant enzymes G921V and G921I are unstable and are defective for the synthesis of carbamoyl phosphate. The T977A mutant is not regulated by UMP, but the full allosteric effect is observed with Orn. The R1030A and R1031A mutants enzymes exhibit wild type properties, mutant G921A shows no alteration in any of the allosteric properties. Mutant N1015A cannot be purified); T977A (truncation mutant DELTA14, with a removal of 14 amino acids at the carboxy terminus of the large subunit shows a 40fold decrease in Gln-dependent ATPase activity. Similar losses in activity are observed for the DELTA50, DELTA65, DELTA91, and DELTA119 mutant proteins. However formation of carbamoyl phosphate is detected even after the deletion of 119 amino acids from the carboxy-terminal end of the large subunit. No allosteric effects are observed in the presence of Orn even after the removal of the last 119 amino acids from the large subunit of CPS. Mutant enzymes G921V and G921I are unstable and are defective for the synthesis of carbamoyl phosphate. The T977A mutant is not regulated by UMP, but the full allosteric effect is observed with Orn. The R1030A and R1031A mutants enzymes exhibit wild type properties, mutant G921A shows no alteration in any of the allosteric properties. Mutant N1015A cannot be purified)

Herve, G.; Nagy, M.; Le Gouar, M.; Penverne, B.; Ladjimi, M. The carbamoyl phosphate synthetase-aspartate transcarbamoylase complex of Saccharomyces cerevisiae: molecular and cellular aspects (1993), Biochem. Soc. Trans., 21, 195-198.
Organisms: Escherichia coli, eukaryota, Mesocricetus auratus, Saccharomyces cerevisiae
Protein: possess 2 carbamoyl-phosphate synthases, one belonging to the arginine pathway, CPSase-A, and another belonging to the pyrimidine pathway, CPSase-P [eukaryota]; multifunctional protein, catalyzing the first three steps in de novo pyrimidine biosynthesis [Mesocricetus auratus]; carbamoyl-phosphate-synthase/aspartate transcarbamoylase complex [Saccharomyces cerevisiae]
Substrates and products: 2 ATP + L-Gln + HCO3- -> 2 ADP + phosphate + L-Glu + carbamoyl phosphate [eukaryota, Escherichia coli, Saccharomyces cerevisiae, Mesocricetus auratus]
Cofactors: IMP (stimulates) [Escherichia coli]
Activators (+): 5-phospho-alpha-D-ribosyl 1-diphosphate (stimulates) [Mesocricetus auratus]; phosphate (multifunctional proteins are phosphorylated in vivo and in vitro. This covalent modification has only a small effect on the enzymic activity, and might be a signal for protein degradation) [Saccharomyces cerevisiae, Mesocricetus auratus]
Inhibitors (-): UMP (feedback inhibition) [Escherichia coli]; UTP [Escherichia coli]; UTP (feed-back inhibition) [Mesocricetus auratus, Saccharomyces cerevisiae]
Localisation: nucleus (carbamoyl-phosphate-synthase/aspartate-transcarbamoylase complex) [Saccharomyces cerevisiae]

Guy, H.I.; Evans, D.R. Function of the major synthetase subdomains of carbamylphosphate synthetase (1996), J. Biol. Chem., 271, 13762-13769.
Organisms: Mammalia
Substrates and products: 2 ATP + L-Gln + HCO3- -> 2 ADP + phosphate + L-Glu + carbamoyl phosphate
Subunits: the homologous CPS.A. and CPS.B. subdomains are functionally equivalent, although in the native enzyme they may have different functions resulting from their juxtaposition relative to the other components in the complex
Cloning: the two subdomains CPS.A. and CPS.B.

Yang, H.; Park, S.M.; Nolan, W.G.; Lu, C.D.; Abdelal, A.T. Cloning and characterization of the arginine-specific carbamoyl-phosphate synthetase from Bacillus stearothermophilus (1997), Eur. J. Biochem., 249, 443-449.
Organisms: Geobacillus stearothermophilus
Protein: 2 carbamoyl-phosphate synthases, one specific for pyrimidine biosynthesis and the other for arginine biosynthesis
Substrates and products: 2 ATP + L-Gln + HCO3- -> 2 ADP + phosphate + L-Glu + carbamoyl phosphate; 2 ATP + NH4+ + HCO3- -> 2 ADP + phosphate + carbamoyl phosphate
Activators (+): 5-phospho-alpha-D-ribosyl 1-diphosphate (pyrimidine-specific carbamoyl-phosphate synthase is activated, arginine-specific enzyme not)
Inhibitors (-): Arg (arginine-specific carbamoyl-phosphate synthase is repressed, pyrimidine-specific enzyme not); UMP (carbamoyl-phosphate synthase belonging to the pyrimidine pathway, carbamoyl-phosphate synthase belonging to the arginine pathway is not inhibited)
KM: 0.18 mM for L-Gln (pyrimidine-specific carbamoyl-phosphate synthase); 0.6 mM for L-Gln (arginine specific carbamoyl-phosphate synthase); 9.8 mM for NH4+ (carbamoyl-phosphate synthase belonging to the pyrimidine pathway); 22 mM for L-Gln (carbamoyl-phosphate synthase belonging to the arginine pathway)
Subunits: dimer (000 + 1 * 118000, carbamoyl-phosphate synthase belonging to the pyrimidine pathway, SDS-PAGE)
Molecular weight: 118000 Da (000 + 1 * 118000, carbamoyl-phosphate synthase belonging to the pyrimidine pathway, SDS-PAGE)
Thermal stability: the thermal stability of cloned enzyme is identical regardless of the growth temperature of Bacillus stearothermophilus between 42°C and 63°C. The thermal stability of the cloned enzyme is not affected by expression at 37°C in Bacillus subtilis or E. coli
Cloning: carbamoyl-phosphate synthase belonging to the pyrimidine pathway

Guy, H.I.; Bouvier, A.; Evans, D.R. The smallest carbamoyl-phosphate synthetase. A single catalytic subdomain catalyzes all three partial reactions (1997), J. Biol. Chem., 14; 272, 29255-29262.
Organisms: Escherichia coli
Substrates and products: 2 ATP + L-Gln + HCO3- -> 2 ADP + phosphate + L-Glu + carbamoyl phosphate
Variants: smaller recombinant proteins in which the subdomains A1, A2, A3, B1, B2, or B3 of the synthetase subunit are deleted, show that subdomains A1 and B1 are attenuation domains which suppress the intrinsically high activity and are required for the physical association with the glutaminase subunit
Subunits: dimer (1 * 40000, glutaminase subunit, + 1 * 120000, synthase subunit. The synthase subunit consists of two homologous domains, CPS.A and CPS.B, which catalyze the two different ATP-dependent partial reactions involved in carbamoyl-phosphate synthesis)
Molecular weight: 40000 Da (1 * 40000, glutaminase subunit, + 1 * 120000, synthase subunit. The synthase subunit consists of two homologous domains, CPS.A and CPS.B, which catalyze the two different ATP-dependent partial reactions involved in carbamoyl-phosphate synthesis); 120000 Da (1 * 40000, glutaminase subunit, + 1 * 120000, synthase subunit. The synthase subunit consists of two homologous domains, CPS.A and CPS.B, which catalyze the two different ATP-dependent partial reactions involved in carbamoyl-phosphate synthesis)

Guy, H.I.; Rotgeri, A.; Evans, D.R. Activation by fusion of the glutaminase and synthetase subunits of Escherichia coli carbamyl-phosphate synthetase (1997), J. Biol. Chem., 272, 19913-19918.
Organisms: Escherichia coli
Substrates and products: 2 ATP + L-Gln + HCO3- -> 2 ADP + phosphate + L-Glu + carbamoyl phosphate
Variants: the 120000 MW synthetase subunit and the 40000 MW glutaminase subunit, in which the intergenic region between the contiguous carA and carB genes is deleted and the sequence encoding the carbamoyl-phosphate synthase subunits is fused in frame. The resulting fusion protein is activated 10fold relative to the native protein, it is responsive to the allosteric activator Orn, and cannot use NH4+ as a nitrogen donor. The functional linkage that coordinates the rate of glutamine hydrolysis with the activation of bicarbonate is abolished
Subunits: dimer (1 * 40000, glutaminase subunit, + 1 * 120000, synthase subunit. The synthase subunit consists of two homologous domains, CPS.A and CPS.B, which catalyze the two different ATP-dependent partial reactions involved in carbamoyl-phosphate synthesis)
Molecular weight: 40000 Da (1 * 40000, glutaminase subunit, + 1 * 120000, synthase subunit. The synthase subunit consists of two homologous domains, CPS.A and CPS.B, which catalyze the two different ATP-dependent partial reactions involved in carbamoyl-phosphate synthesis); 120000 Da (1 * 40000, glutaminase subunit, + 1 * 120000, synthase subunit. The synthase subunit consists of two homologous domains, CPS.A and CPS.B, which catalyze the two different ATP-dependent partial reactions involved in carbamoyl-phosphate synthesis)

Guy, H.I.; Evans, D.R. Trapping an activated conformation of mammalian carbamylphosphate synthetase (1997), J. Biol. Chem., 272, 19906-19912.
Organisms: Mammalia
Substrates and products: 2 ATP + L-Gln + HCO3- -> 2 ADP + phosphate + L-Glu + carbamoyl phosphate
Variants: the 29-amino acid linker, which connects the glutaminase domain and the synthetase domain is deleted. The deletion mutant catalyzes glutamine-dependent carbamoyl phosphate synthesis, but is activated 10fold relative to its wild type counterpart. NH4+-dependent synthesis of carbamoyl phosphate is abolished. The mutant enzyme is still sensitive to inhibition by the allosteric effector UTP, but is no longer activated by the allosteric effector phosphoribosyl diphosphate. The linker appears to serve as a spacer that allows the complex to cycle between two conformations, an open low activity form in which the NH4+ site on the synthetase domain is accessible and an activated conformation in which the NH4+ generated in situ from Gln is directly channeled to the synthetase domain active site and access to exogenous NH4+ is blocked

Guy, H.I.; Evans, D.R. Substructure of the amidotransferase domain of mammalian carbamyl phosphate synthetase (1995), J. Biol. Chem., 270, 2190-2197.
Organisms: Mammalia
Substrates and products: 2 ATP + L-Gln + HCO3- -> 2 ADP + phosphate + L-Glu + carbamoyl phosphate

Pierrat, O.A.; Javid-Majd, F.; Raushel, F.M. Dissection of the conduit for allosteric control of carbamoyl phosphate synthetase by ornithine (2002), Arch. Biochem. Biophys., 400, 26-33.
Organisms: Escherichia coli
Substrates and products: 2 ATP + L-Gln + HCO3- -> 2 ADP + phosphate + L-Glu + carbamoyl phosphate
Activators (+): IMP (allosteric effector); L-ornithine (positive allosteric activation, E783, T1042, and T1043 are primarily responsible for the binding of ornithine to enzyme)
Inhibitors (-): UMP
kcat: comparison of kcat in absence and presence of L-ornithine, UMP and IMP for wild-type and mutant enzymes
Variants: E761A (the residue is a key in the allosteric signal transduction pathway from ornithine to ATP); E783A (the allosteric activation of enzyme by ornithine is completely suppressed); E783K (the allosteric activation of enzyme by ornithine is completely suppressed); E892A (the allosteric activation of enzyme by ornithine is completely suppressed); E892K (the allosteric activation of enzyme by ornithine is completely suppressed); several mutations increase, reduce, suppresse, or reverse the allosteric effects of ornithine, UMP and IMP, the mutational analysis of ornithine, and potassium binding site strongly supports the proposal for a coupling between the allosteric transduction signal pathways for UMP,IMP and ornithine; T1042K (the residue is responsible for the binding of ornithine to enzyme); T1043K (the allosteric activation of enzyme by ornithine is completely suppressed)

Thoden, J.B.; Miran, S.G.; Phillips, J.C.; Howard, A.J.; Raushel, F.M.; Holden, H.M. Carbamoyl phosphate synthetase: caught in the act of glutamine hydrolysis (1998), Biochemistry, 37, 8825-8831.
Organisms: Escherichia coli
Reaction and mechanism: 2 ATP + L-glutamine + hydrogencarbonate + H2O = 2 ADP + phosphate + L-glutamate + carbamoyl phosphate (reaction pathway of the enzyme small subunit proceeds through the formation of the glutamyl thioester intermediate)
Natural substrates and products: 2 ATP + L-Gln + HCO3- -> 2 ADP + phosphate + L-Glu + carbamoyl phosphate
Substrates and products: 2 ATP + NH4+ + HCO3- -> 2 ADP + phosphate + carbamoyl phosphate
Subunits: heterodimer (the small subunit belongs to the class I amidotransferase family of enzymes, the reaction mechanism of the small subunit proceeds through the formation of the glutamyl thioester intermediate)
Crystal structure: X-ray crystallographic structure

Braxton, B.L.; Mullins, L.S.; Raushel, F.M.; Reinhart, G.D. Allosteric dominance in carbamoyl phosphate synthetase (1999), Biochemistry, 38, 1394-1401.
Organisms: Escherichia coli
Substrates and products: 2 ATP + L-Gln + HCO3- -> 2 ADP + phosphate + L-Glu + carbamoyl phosphate; 2 ATP + NH4+ + HCO3- -> 2 ADP + phosphate + carbamoyl phosphate
Activators (+): L-ornithine (effector on ATP synthesis reaction, when ornithine is bound to the enzyme, its activation dominates the actions of UMP and IMP)
Inhibitors (-): IMP (slight inhibition at 25°C); UMP (strong effect on ATP synthesis reaction)

Thoden, J.B.; Huang, X.; Raushel, F.M.; Holden, H.M. The small subunit of carbamoyl phosphate synthetase: snapshots along the reaction pathway (1999), Biochemistry, 38, 16158-16166.
Organisms: Escherichia coli
Reaction and mechanism: 2 ATP + L-glutamine + hydrogencarbonate + H2O = 2 ADP + phosphate + L-glutamate + carbamoyl phosphate (steps of reaction pathway for glutamine hydrolysis, the Michalis complex, the tetrahedral intermediate and glutamyl-thioester intermediate models, stereochemistry of the overall glutaminase reaction)
Natural substrates and products: 2 ATP + L-Gln + HCO3- -> 2 ADP + phosphate + L-Glu + carbamoyl phosphate (the product carbamoyl phosphate is an essential precursor of arginine and pyrimidine biosynthesis)
Substrates and products: 2 ATP + L-Gln + HCO3- -> 2 ADP + phosphate + L-Glu + carbamoyl phosphate; 2 ATP + NH4+ + HCO3- -> 2 ADP + phosphate + carbamoyl phosphate
Variants: C269S (mutant is unable to hydrolyse glutamine, the mutant is proved to be an adequate mimic for studies of the Michaelis complex)

Thoden, J.B.; Wesenberg, G.; Raushel, F.M.; Holden, H.M. Carbamoyl phosphate synthetase: closure of the B-domain as a result of nucleotide binding (1999), Biochemistry, 38, 2347-2357.
Organisms: Escherichia coli
Natural substrates and products: 2 ATP + L-Gln + HCO3- -> 2 ADP + phosphate + L-Glu + carbamoyl phosphate (the product carbamoyl phosphate is an essential precursor of arginine and pyrimidine biosynthesis)
Substrates and products: 2 ATP + L-Gln + HCO3- -> 2 ADP + phosphate + L-Glu + carbamoyl phosphate; 2 ATP + NH4+ + HCO3- -> 2 ADP + phosphate + carbamoyl phosphate
Activators (+): ornithine
Inhibitors (-): UMP
Subunits: heterodimer (alpha,beta, 1 * 42000 + 1 * 118000)
Molecular weight: 42000 Da (alpha,beta, 1 * 42000 + 1 * 118000); 118000 Da (alpha,beta, 1 * 42000 + 1 * 118000)
Crystal structure: the structure of enzyme cocrystallized in the presence of the 5-adenylylimidodiphosphate, is determined to 2.1 A by X-ray crystallographic analysis, the three active sites of enzyme communicate via domain movements, the first example of such a domain movement is described